MNXR198332: reaction in the MetaNetX namespace

Reaction: S-adenosyl-L-methionine (MNXM1363767) = (R)-S-adenosyl-L-methionine (MNXM13751)
Mass and charge balanced.
Compounds:
- S-adenosyl-L-methionine (MNXM1363767; chebi:59789), C15H23N6O5S, charge 1, SMILES C[S+](CC[C@H]([NH3+])C(=O)[O-])C[C@H]1O[C@@H](N2C=NC3=C2N=CN=C3N)[C@H](O)[C@@H]1O
- (R)-S-adenosyl-L-methionine (MNXM13751; chebi:142093), C15H23N6O5S, charge 1, SMILES C[S@+](CC[C@H]([NH3+])C(=O)[O-])C[C@H]1O[C@@H](N2C=NC3=C2N=CN=C3N)[C@H](O)[C@@H]1O

The same reaction in each source database:
- MetaCyc RXN-20459: S-adenosyl-L-methionine <=> (R)-S-adenosyl-L-methionine
